# ATM (ATM serine/threonine kinase)

Organism: Homo sapiens
Source: TRRUST v2
Content: regulatory links found by sentence-based text mining and checked by hand

Activated targets (7):
- BAX (BCL2 associated X, apoptosis regulator): PMID 16214353
- DUSP1 (dual specificity phosphatase 1): PMID 17178844
- FAS (Fas cell surface death receptor): PMID 19502594
- FOXM1 (forkhead box M1): PMID 21518729
- GADD45A (growth arrest and DNA damage inducible alpha): PMID 20164679
- KLRK1 (killer cell lectin like receptor K1): PMID 19767562
- MCL1 (MCL1 apoptosis regulator, BCL2 family member): PMID 20164679

Repressed targets (7):
- SP1 (Sp1 transcription factor): PMID 11466608, 12926986
- PMAIP1 (phorbol-12-myristate-13-acetate-induced protein 1): PMID 20368352
- VEGFA (vascular endothelial growth factor A): PMID 20676049
- BCL2 (BCL2 apoptosis regulator): PMID 16214353
- TERF1 (telomeric repeat binding factor 1): PMID 17694070
- SLC2A1 (solute carrier family 2 member 1): PMID 20676049
- TNFRSF10B (TNF receptor superfamily member 10b): PMID 19351839

Targets reported both ways (2):
- PVR (PVR cell adhesion molecule): PMID 21406724
- CFLAR (CASP8 and FADD like apoptosis regulator): PMID 19351839, 20876284

Targets, direction not stated (6):
- CDKN1A (cyclin dependent kinase inhibitor 1A): PMID 12420214
- IGF1R (insulin like growth factor 1 receptor): PMID 11172010
- APLF (aprataxin and PNKP like factor): PMID 18077224
- PCNA (proliferating cell nuclear antigen): PMID 22362778
- PBK (PDZ binding kinase): PMID 15220931
- MTF1 (metal regulatory transcription factor 1): PMID 12926986
